Propyl Gallate
Rattus norvegicus, Comparative Toxicogenomics Database, MeSH D011435

Propyl Gallate affects the expression of mRNA:
- Acly, Cd74, Cdc25a, Etfa, Id2, Paip1, Sult2a2 (PMID 18539377)

Propyl Gallate results in decreased degradation of protein:
- Hif1a (PMID 17056012)

Propyl Gallate results in increased expression of protein:
- Hif1a (PMID 17056012)

Effects on cell and tissue processes:
- Propyl Gallate inhibits the reaction [Amyloid beta-Peptides results in increased apoptotic process], in Cell Line, Adrenal Medulla, Chromaffin Cells (PMID 9425011)
- Propyl Gallate inhibits the reaction [ferrous sulfate results in increased apoptotic process], in Cell Line, Adrenal Medulla, Chromaffin Cells (PMID 9425011)
- Propyl Gallate inhibits the reaction [Nitroprusside results in increased apoptotic process], in Cell Line, Adrenal Medulla, Chromaffin Cells (PMID 9425011)
- Propyl Gallate inhibits the reaction [Deferoxamine results in increased histamine secretion mediated by immunoglobulin], in Peritoneum, Mast Cells (PMID 6188682)
- Propyl Gallate inhibits the reaction [Iron results in increased membrane lipid catabolic process], in Microsomes, Liver (PMID 1697820)
- Propyl Gallate inhibits the reaction [NADP results in increased oxidative demethylation], in Liver, Microsomes (PMID 8498088)
- Propyl Gallate inhibits the reaction [[NADP results in increased oxidative demethylation] which results in decreased methylation of tangeretin], in Liver, Microsomes (PMID 8498088)
- Propyl Gallate inhibits the reaction [[NADP results in increased oxidative demethylation] which results in increased chemical synthesis of Formaldehyde], in Liver, Microsomes (PMID 8498088)
